Pathway figure: Absorption, metabolism and excretion of opicapone in human healthy volunteers
Paper: Absorption, metabolism and excretion of opicapone in human healthy volunteers. Ana I. Loureiro, et al. Br J Clin Pharmacol. 2022 Oct;88(10):4540-4551. PMC9546099, F5
Automatic matches of the figure's words to Homo sapiens gene names (unchecked): C2, CCN2, HLA-DRB1

Caption: Proposed metabolic pathway for opicapone (BIA 9‐1067) in human. P, plasma; F, faeces; U, urine
